Pathway figure: Targeting IGFBPs, a novel strategy in cancer therapeutics
Paper: Insulin-Like Growth Factor System in Cancer: Novel Targeted Therapies. Varsha P. Brahmkhatri, et al. Biomed Res Int. 2015;2015:538019. PMC4383470, F8

Caption: Targeting IGFBPs, a novel strategy in cancer therapeutics. The cancer therapeutics targeting the IGF-signalling pathway focus on blocking IGF-1R, directly, and/or its downstream effect. Drawback of such approaches is the adverse side effects or toxicities due to its interference with the insulin pathway. The more efficacious alternatives, IGFBPs, as IGF-antagonist based cancer therapeutics also contribute to block the IGF-1R, mediated tumour progression. As IGFBPs do not bind insulin, they do not interfere with insulin-insulin receptor interactions.
